Summary of the experiment
Bushen Huoxue recipe attenuates early pregnancy loss via activating endometrial COX2-PGE2 angiogenic signaling in mice. Yufan Song, et al. BMC Complement Med Ther. 2021;21:36. PMC7809844, F6

The summary of the experiment. BSHXR alleviates the negative effects of supraphysiological levels of sex hormones caused by COH, and facilitates the embryo implantation by improving endometrial angiogenesis through the COX2-PGE2 pathway and the relevant angiogenic factors

Automatic matches of the figure's words to Homo sapiens gene names (unchecked): CGA, HTC2, CGB5, CGB3, MMP1, MMP2, MMP3, MMP7, MMP8, MMP9, MMP10, MMP11, MMP12, MMP13, MMP14, MMP15, MMP16, MMP17, MMP19, MMP20, MMP21, MMP23B, MMP24, MMP25, MMP26, MMP27, MMP28, FGF2, FGF13, TIMP1
